Ortholog: alpha-3'-ketoglucosidase
KEGG ortholog K26288
EC: 3.2.1.218
